Type: protein
Organism: Homo sapiens

Curated causal relations that act on it:
Ub:E2 (complex: E2 conjugating enzyme, Ubiquitin) up-regulates the activity of [this protein] by ubiquitination.
  Evidence (PMID 34199813; Homo sapiens): The ubiquitination process is mediated sequentially by three classes of enzymes consisting of a Ub-activating enzyme E1, a Ub-conjugating enzyme E2, and a Ub ligase E3. Ub is first activated by E1 in an adenosine 5′-triphosphate (ATP)-dependent manner t

Regulated entity: UNKL
Identifier: Q9H9P5
Protein name: Putative E3 ubiquitin-protein ligase UNKL